Reaction: 3(S)-Hydroxy-3-Oxo-Eicosadienoyl Coenzyme A (MNXM1092223) + NADP(+) (MNXM5) = 3-Oxo-Eicosadienoyl Coenzyme A (MNXM1092226) + NADPH (MNXM738702)
Not balanced or not checked.
Compounds:
- 3(S)-Hydroxy-3-Oxo-Eicosadienoyl Coenzyme A (MNXM1092223; biggM:M00704)
- NADP(+) (MNXM5; chebi:58349), C21H25N7O17P3, charge -3, SMILES NC(=O)C1=CC=C[N+]([C@@H]2O[C@H](COP(=O)([O-])OP(=O)([O-])OC[C@H]3O[C@@H](N4C=NC5=C4N=CN=C5N)[C@H](OP(=O)([O-])[O-])[C@@H]3O)[C@@H](O)[C@H]2O)=C1
- 3-Oxo-Eicosadienoyl Coenzyme A (MNXM1092226; biggM:M00871)
- NADPH (MNXM738702; chebi:57783), C21H26N7O17P3, charge -4, SMILES NC(=O)C1=CN([C@@H]2O[C@H](COP(=O)([O-])OP(=O)([O-])OC[C@H]3O[C@@H](N4C=NC5=C4N=CN=C5N)[C@H](OP(=O)([O-])[O-])[C@@H]3O)[C@@H](O)[C@H]2O)C=CC1

The same reaction in each source database:
- BiGG: Nicotinamide adenine dinucleotide phosphate + 3(S)-Hydroxy-3-Oxo-Eicosadienoyl Coenzyme A = H+ + Nicotinamide adenine dinucleotide phosphate - reduced + 3-Oxo-Eicosadienoyl Coenzyme A

Names: Very-Long-Chain 3-Oxoacyl Coenzyme A Reductase

Source identifiers: BiGG HMR_2362
MetaNetX MNXR158514
